Organism: Homo sapiens
Source: PhosphoSitePlus regulatory sites

Modified sites with a known effect (2):
- K315 sumoylation: AYIISSLkKEMPSVF | domain DUF5600 | function: receptor recycling, induced; intracellular localization | process: endocytosis, altered | note: tubulation of the endocytic recycling compartment (ERC) membranes and efficient recycling | PMID 26226295
- K511 sumoylation: ANHLIKVkLEGHELP | domain EF-hand_4 | function: receptor recycling, induced; intracellular localization | process: endocytosis, altered | note: tubulation of the endocytic recycling compartment (ERC) membranes and efficient recycling | PMID 26226295

Protein: EHD3 (EH domain containing 3)
UniProt: Q9NZN3
